FOXP3-TRIM28-ZFP90 complex
Homo sapiens, CORUM

In human regulatory T cells, a specific splice form of ZFP90 couples FOXP3 to a repressive chromatin-remodeling complex that includes the adaptor TRIM28.There is no sequence homologous with the unique C-terminal sequence of ZFP90 from the FOXP3-TRIM28-ZFP90 complex in the mouse genome.

Synonyms: FOXP3–FIK–KAP1 complex
Functions: chromatin remodeling; negative regulation of DNA-templated transcription
Disease: FOXP3 mutations in humans with immune dysfunction, polyendocrinopathy, enteropathy, X-linked syndrome, leads to the rapid onset of fatal autoimmune lymphoproliferative disease.
Cell line: HEK 293T cells
Purification: coimmunoprecipitation
Reference: PMID 23543754

Subunits (3):
- FOXP3 (forkhead box P3): Forkhead box protein P3
- ZFP90 (ZFP90 zinc finger protein): Zinc finger protein 90 homolog
- TRIM28 (tripartite motif containing 28): Transcription intermediary factor 1-beta
